Cep295nl (MGI:MGI:1929713)
GO-CAM causal activity model. Organism: Mus musculus.

Annotated activities:
- Cep295nl has protein binding; input Iqub [physical interaction: PMID 19706271]
Other statements:
- Cep295nl (located in motile cilium) [direct assay: PMID 19706271]